Pathway: Calvin cycle
Organism: Chlorobium luteolum (strain DSM 273 / BCRC 81028 / 2530) (Pelodictyon luteolum)

Class: Carbohydrate biosynthesis

Member: Fructose-1,6-bisphosphatase class 1, gene fbp (Plut_0461), UniProt Q3B5N2, EC 3.1.3.11
  beta-D-fructose 1,6-bisphosphate + H2O = beta-D-fructose 6-phosphate + phosphate [RHEA:11064]
  Cofactors: Mg(2+)
  Location: Cytoplasm
  Evidence for the pathway: by sequence model
